Relations of Homo sapiens SLC7A9 in Comparative Toxicogenomics Database, through Pathway Commons
Pathway Commons computed the links between genes from records about chemicals. Many just mean that two genes share a chemical or a treatment in the cited papers.

SLC7A9 catalyses a step that precedes the step catalysed by KYAT1 [PMID 8908429, 10559215, 10756023, 12739169, 13357462, 14978168 and 2 more].
SLC7A9 is affected by O-methyleugenol [PMID 32234424]; aflatoxin B1 [PMID 20106945, 27153756, 30157460]; aristolochic acid A [PMID 33212167]; benzo[a]pyrene [PMID 27901495, 32234424]; benzo[e]pyrene [PMID 30157460]; cisplatin [PMID 27392435]; copper(II) sulfate [PMID 19549813]; cyclosporin A [PMID 20106945, 25562108]; methapyrilene [PMID 30157460]; perfluorohexanesulfonic acid [PMID 25812627]; perfluorooctane-1-sulfonic acid [PMID 25812627]; quercetin [PMID 21632981]; quercitrin [PMID 25193878]; silicon dioxide [PMID 25895662]; sodium arsenite [PMID 29301061, 37682722]; tris(2-butoxyethyl) phosphate [PMID 29024780]; valproic acid [PMID 29154799]; zidovudine [PMID 24292225].